4-1BB
Class: catalytic receptor
Family: Tumour necrosis factor (TNF) receptor family
Genes: human TNFRSF9; mouse Tnfrsf9; rat Tnfrsf9

Ligands:
1. Endogenous: 4-1BB ligand [TNFSF9] (non-selective; human)
2. BT7480 (agonist; pKd 8.4; human; PMID 35819182)
3. urelumab (antibody, agonist, selective; pKd 7.8; human)
4. utomilumab (antibody, agonist, selective; pKd 8.1; human; PMID 22406983)

Rank order of potency: TRAF1, TRAF2, TRAF3 (Human)